Scheme depicting novel and previously tested therapeutic agents (in green) that could have potential to treat PD
Prostaglandin D2/J2 signaling pathway in a rat model of neuroinflammation displaying progressive parkinsonian-like pathology: potential novel therapeutic targets. Chuhyon Corwin, et al. J Neuroinflammation. 2018;15:272. PMC6146649, Fig. 9

Scheme depicting novel and previously tested therapeutic agents (in green) that could have potential to treat PD. (1) DP2 receptor antagonists: in the SNpc, DP2 receptors were detected in dopaminergic neurons but not in microglia. DP2 receptor activation leads to a decrease in cAMP and an increase in calcium. These effects mediate neurotoxicity induced by DP2 receptor activation. Thus, DP2 receptor antagonists could potentially prevent DA neurodegeneration. (2) COX-inhibitors: Ibuprofen, a COX inhibitor, prevented many of the sequelae induced by the PGJ2 treatment. Our data support the epidemiological studies that report the beneficial effect of NSAIDs in lowering the risk of developing PD. (3) L-PGDS inhibitors: in the brain, this enzyme synthesizes PGD2 from PGH2. PGD2 and its metabolite PGJ2 can be neurotoxic. Thus, decreasing L-PGDS activity will lower PGD2 levels and could prevent or diminish the neurotoxic effects of PGD2/J2 on dopaminergic neurons. COX 1 and 2, cyclooxygenase 1 and 2; L-PGDS, lipocalin prostaglandin D synthase; 15-PGDH, 15-hydroxyprostaglandin dehydrogenase; PPARγ, peroxisome proliferator-activated receptor gamma; PET, positron emission tomography (see text for details)
